L-rhamnose metabolism in Yersinia pestis

Class: Carbohydrate metabolism

Member: L-rhamnose mutarotase, gene rhaM (YPO0326), UniProt Q0WJY2, EC 5.1.3.32
  alpha-L-rhamnose = beta-L-rhamnose [RHEA:25584]
  Location: Cytoplasm
  Function: Involved in the anomeric conversion of L-rhamnose.
  Evidence for the pathway: by sequence model
